Regulon: PtxS regulon
Species: Burkholderia xenovorans LB400
Database: RegPrecise 3
Biological process: 2-ketogluconate utilization
Effector: 2-keto-D-gluconate
Regulator family: LacI
Regulator locus tag: Bxe_A1983
Regulog: PtxS - Burkholderia
Regulator type: Transcription factor
Regulation mode: repressor
Size: 7 genes in 1 operons
Method: comparative genomics reconstruction; positions are relative to the first gene's start codon

Regulated operons:
Operon kguE-kguK-kguT-kguD-ptxS-kguM-kguX
  Site: ATTTGGAACCGGTTCCAAAT at -52 (score 6.5)
  kguE (Bxe_A1979): Predicted epimerase/isomerase
  kguK (Bxe_A1980): 2-ketogluconate kinase (EC 2.7.1.13)
  kguT (Bxe_A1981): 2-ketogluconate transporter
  kguD (Bxe_A1982): 2-ketogluconate 6-phosphate reductase (EC 1.1.1.43)
  ptxS (Bxe_A1983): 2-ketogluconate utilization repressor PtxS, LacI family
  kguM (Bxe_A1984): Membrane protein in 2-ketogluconate utilization locus
  kguX (Bxe_A1985): Conserved hypothetical protein
